UDP-N-acetyl-alpha-D-glucosamine biosynthesis in Neisseria gonorrhoeae

Class: Nucleotide-sugar biosynthesis

Sub-pathway: N-acetyl-alpha-D-glucosamine 1-phosphate from alpha-D-glucosamine 6-phosphate (route II)
Step 2 of 2: Bifunctional protein GlmU, gene glmU, UniProt Q50986, EC 2.7.7.23, 2.3.1.157
  alpha-D-glucosamine 1-phosphate + acetyl-CoA = N-acetyl-alpha-D-glucosamine 1-phosphate + CoA + H(+) [RHEA:13725]
  N-acetyl-alpha-D-glucosamine 1-phosphate + UTP + H(+) = UDP-N-acetyl-alpha-D-glucosamine + diphosphate [RHEA:13509]
  Cofactors: Mg(2+)
  Location: Cytoplasm
  Evidence for the pathway: by sequence model

Sub-pathway: UDP-N-acetyl-alpha-D-glucosamine from N-acetyl-alpha-D-glucosamine 1-phosphate
Step 1 of 1: Bifunctional protein GlmU, gene glmU, UniProt Q50986, EC 2.7.7.23, 2.3.1.157
  alpha-D-glucosamine 1-phosphate + acetyl-CoA = N-acetyl-alpha-D-glucosamine 1-phosphate + CoA + H(+) [RHEA:13725]
  N-acetyl-alpha-D-glucosamine 1-phosphate + UTP + H(+) = UDP-N-acetyl-alpha-D-glucosamine + diphosphate [RHEA:13509]
  Cofactors: Mg(2+)
  Location: Cytoplasm
  Evidence for the pathway: by sequence model
